leucodelphinidin biosynthesis

Organisms with evidence: Dahlia variabilis, Petunia x hybrida, Matthiola incana, Eustoma grandiflorum, Catharanthus roseus
Source: PlantCyc 17.0

Identifier: PWY-5152
Pathway class: Leucoanthocyanidin (flavan-3,4-diols) Biosynthesis
Linked pathways: (2R,3S,4S)-leucodelphinidin -> anthocyanin biosynthesis (delphinidin 3-O-glucoside); (+)-dihydrokaempferol -> flavonoid biosynthesis -> leucopelargonidin and leucocyanidin biosynthesis; (2S)-eriodictyol -> luteolin biosynthesis -> leucopelargonidin and leucocyanidin biosynthesis
Expected taxonomic range: Magnoliopsida
References: PMID 12828368, 14719829, 11402179, 15587706, 11287230, 8232589, 10476065, 10567704, 10504566, 2154946, 12435592, 3293532, 9892710, 12452676, 11164576

Summary:
General background: Leucodelphinidin is a colorless intermediate in the biosynthesis of the corresponding colored anthocyanin delphinidin 3-O-glucoside and derivatives thereof (anthocyanin biosynthesis (delphinidin 3-O-glucoside)) [PMID 12828368] [PMID 14719829]. Leucoanthocyanidins in general are compounds at a branch-point embedded in that metabolic sequence and represent an important regulatory point to feed a range of flavonoid subclasses of diverse biological properties [PMID 11402179]. The occurrence of delphinidin-type pigments in the plant kingdom has been found widespread, namely in plant families such as Gentianacea, Geraniacea, Orchidaceae and Solanacea. Special attention to explore the underlying pathways has been paid to the genus Petunia which is a widely-cultivated flowering plant with a broad range of flower colors [PMID 15587706]. Leucodelphinidin which has a trihydroxylated B-ring gives rise to anthocyanins adding blue colors to a broad variety of plants [PMID 11287230]. About the pathway: The dihydroflavonol central to leucodelphinidin biosynthesis and the delphinidin derived anthocyanins is dihydromyricetin. The complete, trifold hydroxylation of the flavonoid B-ring to form dihydromyricetin can be catalyzed via various intermediates, such as dihydrokaempferol, dihydroquercetin and eriodictyol. The most important enzyme involved in the B-ring hydroxylation is the flavonoid 3',5'-hydroxylase [PMID 8232589] [PMID 10476065] [PMID 10567704]. The enzyme may successively hydroxylate naringenin and dihydrokaempferol at the 3' and 5'-position to form 5,7,3',4',5'-pentahydroxyflavanone and dihyromyricetin, respectively. However, intermediate substrates already hydroxylated at the 3'-position such as dihydroquercetin and eriodictyol are also accepted by the enzyme for 5'-hydroxylation and may constitute a prerequisite for this step [PMID 10476065]. It has been demonstrated that a cytochrome b5, presumably involved in the regulation of the flavonoid 3',5'-hydroxylase activity is necessary for the full color development of 3',5'-hydroxylated pigments [PMID 9892710]. Other factors, namely copigments such as phenolic acids [PMID 12452676], flavones and flavonols [PMID 11164576] are also involved in the stability and increase of color intensity. The flavonoid 3'-hydroxylase and the flavanone 3β-hydroxylase are modifying enzymes of this pathway which either specifically hydroxylate the B-ring 3'-position [PMID 10504566] or catalyze the conversion of flavanones to dihydroflavonols [PMID 2154946]. Although experimental evidence on the conversion of pentahydroxyflavanone to dihydromyrcetin is still missing the reaction is believed to occur [PMID 8232589] [PMID 10567704] [PMID 11287230]. The discernible step in the biosynthetic route towards leucoanthocyanidins is the stereospecific reduction of (2R,3R)-dihydroflavonols carried out by dihydroflavonol 4-reductase (DFR). The enzyme generally exhibits a pronounced substrate specificity which determines a visible pattern of anthocyanins, catechins and proanthocyanidins indicative for certain species [PMID 12435592]. However, other species such as Dahlia variabilis possess DFR's that are able to use a broad varieties of substrates including the three dihydroflavonols [PMID 3293532].

Reaction steps:
1. (+)-dihydrokaempferol + a reduced [NADPH-hemoprotein reductase] + dioxygen => (+)-taxifolin + an oxidized [NADPH-hemoprotein reductase] + H2O + H+ (EC 1.14.14.82; RXN-525)
   enzyme: (+)-dihydrokaempferol 3'-hydroxylase [Catharanthus roseus], encoded by AJ011862; evidence: PMID 10476065. Note: The cDNA encoding flavonoid 3',5'-hydroxylase (F3'5'H) in Catharanthus roseus has been isolated and its molecular function determined by recombinant expression in Escherichia coli. The enzyme is a cytochrome P450 monooxygenase (CYP75A8) and was able to convert naringenin into both eriodictyol (3'-hydroxylation) and pentahydroxyflavanone (3'5'-hydroxylation). A detailed kinetic analysis indicated that eriodictyol was not further 5'-hydroxylated to form pentahydroxyflavanone until the supply of naringenin to produce eriodictyol was depleted. The best substrate was found to be naringenin (Km = 7 uM). The enzyme also 3',5'-hydroxylated with descending efficiency other 4'hydroxylated compounds such as apigenin, kaempferol, and dihydrokaempferol and the 3',4'-hydroxylated compounds luteolin, quercetin and dihydroquercetin. The enzyme has been located to the internal phloem of flower buds indicating that it is not attached to a multienzyme complex containing chalcone synthase which has been found in the upper epidermis of petals.
   enzyme: flavonoid 3'-hydroxylase [Zea mays], encoded by Zm00001d017077; evidence: PMID 21385724. Note: This protein is associated with the pr1 locus.
   enzyme: flavonoid 3'-monooxygenase, encoded by POPTR_0006s03180.1; evidence: PMID 18316744, 22160716. Note: Please note that this protein was characterized from the hybrid Populus alba x Populus grandidentata (Taxonomy ID: 228933). p-Coumaroyl-CoA 3-hydroxylase (C3H) is a cytochrome P450-dependent monooxygenase that catalyzes the 3'-hydroxylation of p-coumaroyl shikimate and p-coumaroyl quinate. RNA interference mediated suppression of C3H expression leaded to a significant decrease in total lignin content and shift in lignin monomer composition, favoring the generation of p-hydroxyphenyl units at the expense of guaiacyl units while the proportion of syringyl moieties remained constant. Suppression of C3H also resulted in the accumulation of substantial pools of 1-O-p-coumaroyl-beta-d-glucoside and other phenylpropanoid glycosides, and p-coumaroyl shikimate. These results support the involvement of C3H in the lignin biosynthetic pathway, in particular of C3H3. In addition, Chen et al. showed that C3H3 forms membrane protein complexes with C4H1 and C4H2, and that these proteins were related to the convertion of p-coumaric acid to caffeic acid and p-coumaroyl shikimic acid to caffeoyl shikimic acid. Cinnamic acid 4-hydroxylation was also mediated by the same protein complexes. These results indicated that these membrane protein complexes are involved in monolignol biosynthesis.
   enzyme: flavonoid 3'-hydroxylase [Petunia x hybrida], encoded by Ht1; evidence: PMID 10504566. Note: A cDNA was isolated encoding the flavonoid 3'-hydroxylase (F3'H) which is a cytochrome P450-dependent monoxygenase of the CYP75B2 family that catalyzes the hydroxylation of both naringenin to eriodictyol and dihydrokaempferol to dihydroquercetin. The molecular function of the enzyme was confirmed by complementing a Petunia mutant being homozygous recessive for the Ht1 locus encoding the flavonoid 3'-hydroxylase. The recombinant protein obtained from yeast expressed F3'H activity converting naringenin to eriodictyol. From the two genetic loci in Petunia (Ht1, Ht2) encoding a flavonoid 3'-hydroxylase Ht1 is expressed in all parts of the corolla whereas Ht2 is restrictively expressed in the corolla tube and only when Ht1 is recessive.
   enzyme: flavonoid 3-hydroxylase [Arabidopsis thaliana], encoded by CYP75B1 (AT5G07990); evidence: PMID 11030432. Note: TargetP location: * The gene encoding the flavonoid 3'-hydroxylase in Arabidopsis thaliana was isolated and its molecular function verfied by recombinant expression in yeast. The enzyme converted both naringenin and dihydrokaempferol into the corresponding 3',4'-hydroxylated products, i.e. eriodictyol and dihydroquercetin respectively. The enzyme has been characterized as a cytochrome P450-dependent monooxygenase and was highly expressed in senescing leaves, flowers and siliques
2. (+)-taxifolin + dioxygen + a reduced [NADPH-hemoprotein reductase] => (+)-dihydromyricetin + an oxidized [NADPH-hemoprotein reductase] + H2O (EC 1.14.13; RXN-13718)
   enzyme: (+)-taxifolin 5'-hydroxylase [Catharanthus roseus], encoded by AJ011862; evidence: PMID 10476065. Note: The cDNA encoding flavonoid 3',5'-hydroxylase (F3'5'H) in Catharanthus roseus has been isolated and its molecular function determined by recombinant expression in Escherichia coli. The enzyme is a cytochrome P450 monooxygenase (CYP75A8) and was able to convert naringenin into both eriodictyol (3'-hydroxylation) and pentahydroxyflavanone (3'5'-hydroxylation). A detailed kinetic analysis indicated that eriodictyol was not further 5'-hydroxylated to form pentahydroxyflavanone until the supply of naringenin to produce eriodictyol was depleted. The best substrate was found to be naringenin (Km = 7 uM). The enzyme also 3',5'-hydroxylated with descending efficiency other 4'hydroxylated compounds such as apigenin, kaempferol, and dihydrokaempferol and the 3',4'-hydroxylated compounds luteolin, quercetin and dihydroquercetin. The enzyme has been located to the internal phloem of flower buds indicating that it is not attached to a multienzyme complex containing chalcone synthase which has been found in the upper epidermis of petals.
3. (2S)-eriodictyol + a reduced [NADPH-hemoprotein reductase] + dioxygen => (2S)-dihydrotricetin + an oxidized [NADPH-hemoprotein reductase] + H2O (EC 1.14.13.88; RXN-7921)
   enzyme: flavonoid 3',5'-hydroxylase [Petunia x hybrida], encoded by Hf2; evidence: PMID 10476065, 8232589. Note: Two genetic loci controlling flavonoid 3',5'-hydroxylase (F3',5'H) in Petunia x hybrida, i.e. Hf1 and Hf2 have been analyzed and the corresponding cDNA's isolated. Hf2 was found to control the F3',5'H activity only in the limb but not in the tube of the flower. The molecular function of the cDNA was confirmed by recombinant expression of the enzyme in yeast being able to 3',5'-hydroxylate naringenin and dihydroquercetin to form pentahydroxyflavanone (via eriodictyol - ) and dihydromyricetin, respectively. In addition, the complementation of the F3',5'H gene was demonstrated based upon a color change in transgenic petunia expressing the sense construct of the F3',5'H cDNA.
   enzyme: flavonoid 3',5'-hydroxylase [Petunia x hybrida], encoded by Hf1; evidence: PMID 10476065, 8232589. Note: Two genetic loci controlling flavonoid 3',5'-hydroxylase (F3',5'H) in Petunia x hybrida, i.e. Hf1 and Hf2 have been analyzed and the corresponding cDNA's isolated. Hf1 was found to control the F3',5'H activity in both the limb and the tube of the flower. The molecular function of the cDNA was confirmed by recombinant expression of the enzyme in yeast being able to 3',5'-hydroxylate naringenin and dihydroquercetin to form pentahydroxyflavanone (via eriodictyol - ) and dihydromyricetin, respectively. In addition, the complementation of the F3',5'H gene was demonstrated based upon a color change in transgenic petunia expressing the sense construct of the F3',5'H cDNA.
4. (2S)-dihydrotricetin + 2-oxoglutarate + dioxygen => (+)-dihydromyricetin + succinate + CO2 (EC 1.14.11.9; RXN-7922)
   no enzyme is linked to this step in the database
5. (+)-dihydromyricetin + NADPH + 2 H+ => (2R,3S,4S)-leucodelphinidin + NADP+ (EC 1.1.1.219; RXN-7784)
   enzyme: dihydroflavonol 4-reductase [Dahlia variabilis], gene not recorded; inhibited by p-hydroxymercuribenzoate
   follows step 2

Genes (7): AJ011862, Zm00001d017077, POPTR_0006s03180, Ht1, CYP75B1, Hf2, Hf1
